Organism: Saccharomyces cerevisiae S288C
Source: YeastPathways SGD 22.5

Steps:
1. acetyl-CoA + ATP + hydrogencarbonate => H+ + malonyl-CoA + phosphate + ADP (EC 6.4.1.2)
   enzyme: acetyl-CoA carboxylase, encoded by ACC1 (YNR016C); evidence: experimental, PMID 4628222, 8098706
   enzyme: acetyl-coenzyme A carboxylase, mitochondrial, encoded by HFA1 (YMR207C); evidence: experimental, PMID 14761959, 790615
2. a soluble [acyl-carrier protein] + malonyl-CoA => a malonyl-[acp] + coenzyme A (EC 2.3.1.39)
   enzyme: malonyl CoA-acyl carrier protein transacylase, mitochondrial, encoded by MCT1 (YOR221C); evidence: experimental, PMID 9388293
3. acetyl-CoA + a soluble [acyl-carrier protein] => coenzyme A + an acetyl-[acp] (EC 2.3.1.38)
   no enzyme is linked to this step in the database
4. an acetyl-[acp] + a malonyl-[acp] + H+ => an acetoacetyl-[acp] + a soluble [acyl-carrier protein] + CO2 (EC 2.3.1.41, 2.3.1.179)
   enzyme: acetoacetyl-[acyl-carrier-protein] synthase, encoded by CEM1 (YER061C); evidence: experimental, PMID 8412701, 7988550
   follows step 2
5. an acetoacetyl-[acp] + NADPH + H+ => a (3R)-3-hydroxybutanoyl-[acp] + NADP+ (EC 1.1.1.100)
   enzyme: 3-oxoacyl-[acyl-carrier-protein] reductase, encoded by OAR1 (YKL055C); evidence: experimental, PMID 14562095
6. a (3R)-3-hydroxybutanoyl-[acp] => H2O + a (2E)-but-2-enoyl-[acp] (EC 4.2.1.59)
   no enzyme is linked to this step in the database
7. a butanoyl-[acp] + NADP+ => a (2E)-but-2-enoyl-[acp] + NADPH + H+ (EC 1.3.1.104, 1.3.1.10, 1.3.1.39)
   enzyme: enoyl-[acyl-carrier-protein] reductase, mitochondrial, encoded by ETR1 (YBR026C); evidence: experimental, PMID 11509667, 12614607
8. a 2,3,4-saturated fatty acyl-[acp] + a malonyl-[acp] + H+ => a soluble [acyl-carrier protein] + a 3-oxoacyl-[acyl-carrier protein] + CO2 (EC 2.3.1.179, 2.3.1.41, 2.3.1.85, 2.3.1.86)
   no enzyme is linked to this step in the database
9. a 3-oxoacyl-[acyl-carrier protein] + NADPH + H+ => a (3R)-3-hydroxyacyl-[acyl-carrier protein] + NADP+ (EC 2.3.1.86, 2.3.1.85, 1.1.1.100)
   no enzyme is linked to this step in the database
10. a (3R)-3-hydroxyacyl-[acyl-carrier protein] => a trans-2-enoyl-[acyl-carrier protein] + H2O (EC 4.2.1.59)
   enzyme: (3R)-3-hydroxyacyl-[acyl-carrier-protein] dehydratase, encoded by HTD2 (YHR067W); evidence: experimental, PMID 15387819
11. NADPH + a trans-2-enoyl-[acyl-carrier protein] + H+ => a 2,3,4-saturated fatty acyl-[acp] + NADP+ (EC 1.3.1.10, 1.3.1.104, 1.3.1.39)
   enzyme: enoyl-[acyl-carrier-protein] reductase, encoded by ETR1 (YBR026C); evidence: experimental, PMID 11509667
12. a palmitoyl-[acp] + coenzyme A => palmitoyl-CoA + a soluble [acyl-carrier protein] (EC 2.3.1)
   no enzyme is linked to this step in the database
13. palmitoyl-CoA + H2O => H+ + palmitate + coenzyme A (EC 3.1.2.2)
   no enzyme is linked to this step in the database
14. a palmitoyl-[acp domain within a fatty acid synthase] + malonyl-CoA + H+ => a 3-oxooctadecanoyl-[acp domain within a fatty acid synthase] + CO2 + coenzyme A (EC 2.3.1.86)
   no enzyme is linked to this step in the database
15. a 3-oxooctadecanoyl-[acp] + NADPH + H+ => a (3R)-3-hydroxyoctadecanoyl-[acp] + NADP+ (EC 2.3.1.86, 1.1.1.100)
   no enzyme is linked to this step in the database
16. a (3R)-3-hydroxyoctadecanoyl-[acp] => a (2E)-octadec-2-enoyl-[acp] + H2O (EC 4.2.1.59)
   no enzyme is linked to this step in the database
17. a (2E)-octadec-2-enoyl-[acp domain within a fatty acid synthase] + NADPH + H+ => a stearoyl-[acp domain within a fatty acid synthase] + NADP+ (EC 2.3.1.86)
   no enzyme is linked to this step in the database
18. a stearoyl-[acp domain within a fatty acid synthase] + coenzyme A => stearoyl-CoA + an [acyl carrier protein] domain within a fatty acid synthase (EC 2.3.1.86)
   no enzyme is linked to this step in the database
19. stearoyl-CoA + H2O => H+ + stearate + coenzyme A (EC 3.1.2.2)
   no enzyme is linked to this step in the database

Genes (10): ACC1, HFA1, MCT1, CEM1, OAR1, ETR1, HTD2, TES1, FAS2, FAS1

The pathway described above is: superpathway of fatty acid biosynthesis, saturated

Identifier: PWY3O-6336
Sub-pathways: fatty acid biosynthesis, initial steps; stearate biosynthesis III (fungi); fatty acid elongation

Summary:
Fatty acids are essential to all organisms except for archaea; they are major constituents of cellular membranes, and are used for energy storage and for posttranslational protein modifications. Most organisms are capable of synthesizing long chain (C12:0-C16:0) saturated fatty acids de novo. Although the initiation and termination reactions may vary, the cyclic series of chain-lengthening reactions are essentially the same across all organisms. The fatty acid chain, which starts as a 2-carbon chain from acetyl-CoA, is extended two carbons at a time by the addition of an acetyl group from malonyl-CoA. When the final length of the fatty acid is achieved, fatty acid synthesis is terminated. Each cycle of chain elongation involves 5 reactions with the following enzymatic activities: malonyl transferase (EC: 2.3.1.39), ketoacyl synthase (EC: 2.3.1.41), ketoacyl reductase (EC: 1.1.1.100), 3-hydroxyacyl dehydratase (EC: 4.2.1.58, 4.2.1.59, and 4.2.1.61), and enoyl-acyl reductase (EC: 1.3.1.10). In yeast, fatty acid biosynthesis is terminated with the release of fatty acyl-CoAs from fatty acid synthase (FAS), the enzyme complex that carries out de novo fatty acid biosynthesis. Palmitoyl- (C16) and stearoyl-CoA (C18) are the main products in yeast, while myristoyl-CoA (C14) is only produced in small amounts. To synthesize palmitoyl-CoA (C16) one acetyl-CoA and 7 malonyl-CoA molecules are required. The elongation substrate, malonyl-CoA is synthesized from the carboxylation of acetyl-CoA (EC 6.4.1.2) by the biotin-containing enzyme, acetyl-CoA carboxylase (Acc1p) [PMID 1350093]). Acetyl-CoA carboxylase is activated by the biotin:apoprotein ligase (Bpl1p) [PMID 7649444]).

There are two types of FAS systems based on the organization of the catalytic sites. Fungi, animals, and some bacteria have type I FASs, which are large multi-functional proteins that contain all of the requisite catalytic active sites for fatty acid biosynthesis within domains on a single polypeptide (alpha) or on two polypeptides (alpha and beta). Fungal FASs are alpha6beta6 heterododecamers, animal FASs are alpha2 homodimers, and some type I bacterial FASs are alpha6 [PMID 17448991]. Bacteria, plants and mitochondria, on the other hand, have type II FAS systems, which are comprised of independent proteins, whereby each protein catalyzes a single step in the cyclic series of reactions [PMID 15952903].

The yeast FAS complex catalyzes a total of 8 reactions. The alpha subunit(Fas2p) catalyzes 3 reactions, ketoacyl synthase (EC: 2.3.1.41),ketoacyl reductase (EC: 1.1.1.100) and self pantetheinylation and the yeast beta subunit (Fas1p) catalyzes 5 reactions, acetyltransferase (EC 2.3.1.38), malonyl transferase (EC: 2.3.1.39),3-hydroxyacyl dehydratase (EC: 4.2.1.58, 4.2.1.59, and 4.2.1.61),enoyl-acyl reductase (EC: 1.3.1.10), and palmitoyl transferase (EC:2.3.1.-) [PMID 365179, 1100391, 10785388, 3528750, 374077].

FASs are regulated at the transcriptional and translational level as well as posttranslationally. In yeast, FAS is a housekeeping enzyme that is expressed constitutively at a low level, but its expression is also activated by the general yeast transcription factors Rap1, Abf1 and Reb1 [PMID 7925441] and theinositol/choline-responsive transcription factor heterodimer, Ino2p-Ino4p [PMID 1461729, 7862526]. The coordinate expression of the two subunits also appears to be regulated by Fas1p controlling the expression of FAS2 [PMID 11713312]. The FAS subunits are further regulated by proteolytic degradation of excess subunits. While the intact FAS multimeric complex (alpha6beta6 ) is stable, its individual subunits are rapidly degraded [PMID 1735446, 8262967].
